ARSL: pathway-derived functional interactions
Reactome functional interaction network. Organism: Homo sapiens.

ARSL is functionally linked, without direction, to [catalysis, inhibition] SUMF1.
ARSL is inhibited by (-) [inhibition] SUMF2.